Complex: Interferon beta receptor-ligand complex
Organism: Homo sapiens
Complex Portal accession: CPX-6007
Also called: Type I interferon receptor-ligand complex; Type I IFN receptor-ligand complex; Interferon alpha beta receptor-ligand complex; IFNAR complex
Assembly: Heterotrimer

Receptor-ligand complex whose formation is triggered in response to viruses, bacteria or microbial nucleic acids to engage downstream signalling pathways that activate innate and adaptive immune responses. Following complex assembly TYK2 (P29597) and/or members of the JAK family of tyrosine-protein kinases are activated by reciprocal transphosphorylation. Subsequently, they phosphorylate several tyrosine residues in the membrane-distal, intracellular domains of IFNAR1 and IFNAR2, which, in turn, recruit further effector proteins that propagate downstream signalling.

Properties: There are three different types of IFNs (I–III), and the type I IFNs are the largest family. It can be divided into five classes (IFN-alpha, beta, epsilon, kappa and omega), of which IFN-alpha can be further divided into 12 subtypes (IFNA1,2,4,5,6,7,8,10,14,16,17,21). IFNAR1 and IFNAR2 are present as monomers at the plasma membrane of unstimulated cells. Upon stimulus induction (e.g. viral infection), type I IFNs bind IFNAR1 and IFNAR2 triggering the formation of an active signalling complex.

Gene Ontology: type I interferon signaling pathway (GO:0060337); type I interferon receptor activity (GO:0004905); cellular response to virus (GO:0098586); protein tyrosine kinase activity (GO:0004713)

Components:
IFNB1 (Interferon beta, UniProt P01574), 1 copy
IFNAR1 (Interferon alpha/beta receptor 1, UniProt P17181), 1 copy
IFNAR2 (Interferon alpha/beta receptor 2, UniProt P48551), 1 copy

hu.MAP: huMAP3_00214.1
Evidence: biological system reconstruction evidence based on inference from background scientific knowledge used in manual assertion (ECO:0005547)
References: PMID 30936491, PMID 23046138, PMID 10049744